MNXR194376: reaction in the MetaNetX namespace

Reaction: hexan-2-yl benzoate + CoA = benzoyl-CoA + hexan-2-ol
Mass and charge balanced.
Compounds:
- hexan-2-yl benzoate (MNXM1119417; chebi:156347), C13H18O2, charge 0, SMILES CCCCC(C)OC(=O)C1=CC=CC=C1
- CoA (MNXM727276; chebi:57287), C21H32N7O16P3S, charge -4, SMILES CC(C)(COP(=O)([O-])OP(=O)([O-])OC[C@H]1O[C@@H](N2C=NC3=C2N=CN=C3N)[C@H](O)[C@@H]1OP(=O)([O-])[O-])[C@@H](O)C(=O)NCCC(=O)NCCS
- benzoyl-CoA (MNXM1363941; chebi:57369), C28H36N7O17P3S, charge -4, SMILES CC(C)(COP(=O)([O-])OP(=O)([O-])OC[C@H]1O[C@@H](N2C=NC3=C2N=CN=C3N)[C@H](O)[C@@H]1OP(=O)([O-])[O-])[C@@H](O)C(=O)NCCC(=O)NCCSC(=O)C1=CC=CC=C1
- hexan-2-ol (MNXM99311; chebi:88370), C6H14O, charge 0, SMILES CCCCC(C)O

The same reaction in each source database:
- Rhea 65160: hexan-2-ol + benzoyl-CoA = hexan-2-yl benzoate + CoA
